Type: microRNA
Organism: Homo sapiens

Targets:
1. [this microRNA] represses the expression of FZD7 by post transcriptional regulation. PMID 22109528
2. [this microRNA] represses the expression of MAP3K1 by post transcriptional regulation. PMID 22109528
3. [this microRNA] represses the expression of PAK2 by post transcriptional regulation. PMID 22109528
4. [this microRNA] represses the expression of RRAS2 by post transcriptional regulation. PMID 22109528
5. [this microRNA] represses the expression of TGFBR2 by post transcriptional regulation. PMID 22109528

Regulator: hsa-miR-23b-3p
Identifier: URS00004E57E7_9606